Tubulins (cpd28284) in ModelSEED biochemistry

formula C7H9N2O5R2, charge -1

Synonyms: C-terminal alpha-amino-acyl-L-glutamate residue; C-terminal alpha-amino-acyl-L-glutamyl-L-glutamate residue; Protein-with-C-terminal-L-glutamate; a tubulin

MetaCyc Protein-with-C-terminal-L-glutamate, Tubulins; ChEBI 149555, 149556

Formed in:
- H2O + Tyrosinated-Tubulins <=> L-Tyrosine + Tubulins (rxn18070, EC 3.4.17.17)
Consumed in:
- H2O + Tubulins <=> L-Glutamate + Peptides-holder (rxn42492, EC 3.4.17.21)
- H2O + Tubulins <=> L-Glutamate + a delta2-tubulin (rxn57651)